RNA degradation in Rhodotorula toruloides
Subsystem of rhto, a genome-scale metabolic model of Rhodotorula toruloides. It holds 3 reactions and 2 genes.

reaction | equation | compartment | EC | gene rule | PMID
r_0366: enolase | 2-phospho-D-glyceric acid ⇌ H2O + phosphoenolpyruvate | cytoplasm | 4.2.1.11 | RHTO_00323 | -
r_0886: phosphofructokinase | ATP + D-fructose 6-phosphate → ADP + D-fructose 1,6-bisphosphate + H+ | cytoplasm | 2.7.1.11 | RHTO_00494 | -
r_0887: phosphofructokinase (s7p) | ATP + sedoheptulose 7-phosphate → ADP + H+ + sedoheptulose 1,7-bisphosphate | cytoplasm | 2.7.1.11 | RHTO_00494 | -

Genes: RHTO_00323, RHTO_00494